Pathway figure: Mechanisms of rituximab-mediated cell death
Paper: Rituximab in B-Cell Hematologic Malignancies: A Review of 20 Years of Clinical Experience. Gilles Salles, et al. Adv Ther. 2017;34(10):2232-2273. PMC5656728, F1

Caption: Mechanisms of rituximab-mediated cell death. Rituximab-coated B cells are killed by at least four different mechanisms: (1) binding of rituximab to CD20 on the B-cell surface causes activation of the complement cascade, which generates the membrane attack complex (MAC), which can directly induce B-cell lysis by complement-dependent cytotoxicity (CDC). (2) Binding of rituximab allows interaction with natural killer (NK) cells via Fc receptors (FcRs) III, which leads to antibody-dependent cellular cytotoxicity (ADCC). (3) The Fc portion of rituximab and the deposited complement fragments allow recognition by both FcRs and complement receptors on macrophages, which leads to phagocytosis and ADCC. (4) The crosslinking of several molecules of rituximab and CD20 in the lipid raft determines the interaction of these complexes with elements of a signaling pathway involving Src kinases that mediate direct apoptosis. FCR Fc receptor, FCγR Fcγ receptor. (Republished with permission of the American Society of Hematology from Jaglowski et al. []; permission conveyed through the Copyright Clearance Center)
